Pathway figure: Ability of Metabolomics to Discriminate Non-Small-Cell Lung Cancer Subtypes Depends on the Stage of the Disease and the Type of Material Studied
Paper: The Ability of Metabolomics to Discriminate Non-Small-Cell Lung Cancer Subtypes Depends on the Stage of the Disease and the Type of Material Studied. Tomasz Kowalczyk, et al. Cancers (Basel). 2021 Jul;13(13):3314. PMC8268630, F4

Caption: Pathway of glycerophospholipid metabolism. The metabolites in the red rectangle have a decreased percent of change in SCC vs. ADC comparison.
